Structure and function of enzymes involved in the biosynthesis of phenylpropanoids
PMC2860624
